D-Fructose 1,6-bisphosphate = Dihydroxy-acetone phosphate + D-Glyceraldehyde 3-phosphate ( Glycolysis and Gluconeogenesis )
Source: INOH, through Pathway Commons. Organism: Homo sapiens.
These relations were computed from reaction records, so a cited paper may support only one of the underlying steps. Where INOH names a whole class, such as kinases, every member is listed, tested or not.

Relations between its molecules:
- Each of D-Fructose 1,6-bisphosphate, dihydroxyacetone phosphate, D-glyceraldehyde 3-phosphate is consumed under control of ALDOA, ALDOB, ALDOC.
- D-Fructose 1,6-bisphosphate is used to produce D-glyceraldehyde 3-phosphate, dihydroxyacetone phosphate.
- Each of dihydroxyacetone phosphate, D-glyceraldehyde 3-phosphate is used to produce D-Fructose 1,6-bisphosphate.
- Each of ALDOA, ALDOB, ALDOC controls production of D-Fructose 1,6-bisphosphate, D-glyceraldehyde 3-phosphate, dihydroxyacetone phosphate.
- dihydroxyacetone phosphate reacts with D-glyceraldehyde 3-phosphate.

Genes (3): ALDOA, ALDOB, ALDOC
Small molecules (3): D-Fructose 1,6-bisphosphate; D-glyceraldehyde 3-phosphate; dihydroxyacetone phosphate